Relations of Homo sapiens 1-phosphatidyl-1D-myo-inositol 4,5-bisphosphate in Recon X, through Pathway Commons
Pathway Commons derived these pairs by rule from the database's reactions. Any PMIDs belong to those reactions, and may not test the pair.

1-phosphatidyl-1D-myo-inositol 4,5-bisphosphate is produced from 1-phosphatidyl-1D-myo-inositol 3,4,5-trisphosphate(7-) [PMID 11463863, 12728269]; 1-phosphatidyl-1D-myo-inositol 4-phosphate(3-) [PMID 164238, 7852364, 8841185, 8955136, 12728269]; 1-phosphatidyl-1D-myo-inositol 5-phosphate(3-) [PMID 7556092, 7567999, 7961848, 9043658, 9211928, 9295334 and 6 more].
1-phosphatidyl-1D-myo-inositol 4,5-bisphosphate is used to produce 1-phosphatidyl-1D-myo-inositol 3,4,5-trisphosphate(7-) [PMID 2174051, 7624799, 7713498, 8246984, 9113989, 12507995 and 2 more]; 1-phosphatidyl-1D-myo-inositol 4-phosphate(3-) [PMID 7721860, 7761412, 10764818, 12728269, 12915445]; 1-phosphatidyl-1D-myo-inositol 5-phosphate(3-) [PMID 7556092, 7567999, 7961848, 9043658, 9211928, 9295334 and 4 more]; 1D-myo-inositol 1,4,5-trisphosphate(6-) [PMID 1644792, 2167438, 7607669, 7612006, 7633416, 7789993 and 17 more]; ATP(4-) [PMID 7961848, 9043658, 9211928, 10358929, 11493657]; diglyceride [PMID 1644792, 2167438, 7486687, 7607669, 7612006, 7633416 and 28 more].
1-phosphatidyl-1D-myo-inositol 4,5-bisphosphate reacts with ADP [PMID 7961848, 9043658, 9211928, 10358929, 11493657].